A KEGG ortholog group

Pathways:
* Two-component system (map02020)

Name of this ortholog: multidrug resistance protein K
KEGG ortholog K07797
Symbol: emrK

Genes in model organisms:
* Escherichia coli K-12 MG1655: emrK

Cross-references:
* COG: COG1566
* TC: 8.A.1
